González-Domenech2012_MetabolicNetwork_iCG238 (BioModels MODEL1110130000): Alanine and Aspartate Metabolism
Organism: Blattabacterium cuenoti
2 reactions and 1 gene.

reaction | equation | compartment | EC | gene rule | PMID
ALAR: alanine racemase | L-Alanine_C3H7NO2 <-> D-Alanine_C3H7NO2 | cytosol | 5.1.1.1 | - | -
ASPTA: aspartate transaminase | 2-Oxoglutarate + L-Aspartate_C4H6NO4 <-> L-Glutamate_C5H8NO4 + Oxaloacetate_C4H2O5 | cytosol | 2.6.1.1 | BLBBGE_355 | -